# xapR regulon

Organism: Escherichia coli str. K-12 substr. MG1655
Source: Abasy Atlas

Activated targets (2):
- xapA (b2407), xanthosine phosphorylase: weak evidence
- xapB (b2406), xanthosine:H+ symporter XapB: weak evidence

Regulator gene: b2405, DNA-binding transcriptional activator XapR
